CFAP74
Organism: Homo sapiens
Identifier: Q9C0B2
Protein name: Cilia- and flagella-associated protein 74

Regulation collected from pathway and interaction resources:
1. ESR2 (Estrogen receptor beta) regulates transcription of CFAP74 [PAZAR; PMID 21235772]

Intercellular roles and location: intracellular, transmembrane